One subsystem of Published model iRS1563, a genome-scale metabolic model of Zea mays: 33 reactions and 76 genes.
The model file names no subsystems; reactions are grouped by the subsystem or pathway that their identifiers have in BiGG, VMH, KEGG or MetaCyc, so a group may be only a fragment of its pathway.

1. Farnesyl-diphosphate:farnesyl-diphosphate farnesyltransferase
   2 trans,trans-Farnesyl diphosphate → Diphosphate + Presqualene diphosphate  (cytoplasm)
   Genes: (LOC100282948 [GRMZM2G034083] and LOC100273868 [GRMZM2G107082] and LOC100273868 [GRMZM2G107082]) or (LOC103635086 [GRMZM2G002416] and LOC103635086 [GRMZM2G002416])

2. Presqualene diphosphate:farnesyl-diphosphate farnesyltransferase
   NADPH + H+ + Presqualene diphosphate → NADP+ + Diphosphate + Squalene  (cytoplasm)

3. Squalene,hydrogen-donor:oxygen oxidoreductase (2,3-epoxidizing)
   NADPH + Oxygen + H+ + Squalene → H2O + NADP+ + (S)-2,3-Epoxysqualene  (cytoplasm)

4. (S)-2,3-Epoxysqualene mutase (cyclizing, lanosterol-forming)
   (S)-2,3-Epoxysqualene → Lanosterol  (cytoplasm)
   Genes: LOC100284555 [GRMZM2G141634]

5. Lanosterol,NADPH:oxygen oxidoreductase (14-methyl cleaving)
   2 NADPH + 3 Oxygen + 2 Lanosterol ⇌ 2 H2O + 2 NADP+ + 2 Formate + 4 H+ + 2 4,4-Dimethyl-5alpha-cholesta-8,14,24-trien-3beta-ol  (cytoplasm)
   Genes: LOC100273217 [GRMZM2G154007]

6. sterol,NADPH:oxygen oxidoreductase (14-methyl cleaving)
   2 NADPH + 3 Oxygen + 2 Obtusifoliol ⇌ 2 H2O + 2 NADP+ + 2 Formate + 4 H+ + 2 4alpha-Methyl-5alpha-ergosta-8,14,24(28)-trien-3beta-ol  (cytoplasm)
   Genes: lw1 [GRMZM2G027059]

7. rxn07314
   NADPH + H+ + 4alpha-Methyl-5alpha-ergosta-8,14,24(28)-trien-3beta-ol → NADP+ + 4alpha-Methylfecosterol  (cytoplasm)
   Genes: LOC100382597 [GRMZM2G164160] and LOC103634282 [GRMZM2G160428] and LOC100281808 [GRMZM2G104658] and LOC542152 [GRMZM2G172132] and LOC103646282 [GRMZM2G052142] and LOC103645931 [GRMZM2G080041] and LOC103635404 [GRMZM2G058305] and LOC100286149 [GRMZM2G025387] and GRMZM2G041314 and AC233871.1_FG003 [AC233871_DOT_1_FG003] and LOC103636213 [GRMZM2G047479] and AC210013.4_FG014 [AC210013_DOT_4_FG014] and GRMZM2G145740 and GRMZM2G006404 and LOC100280693 [GRMZM2G099425] and LOC100194392 [GRMZM2G016660] and AC205122.4_FG004 [AC205122_DOT_4_FG004] and LOC103625865 [GRMZM2G141903] and LOC103632002 [GRMZM2G456059] and LOC103627200 [GRMZM2G137468] and LOC100273713 [GRMZM2G091338] and LOC100283091 [GRMZM2G140095] and LOC103650755 [GRMZM2G062524] and LOC100191291 [GRMZM2G132116] and LOC103650947 [GRMZM2G097821] and LOC100193966 [GRMZM2G009913] and LOC100217272 [GRMZM2G472991] and LOC100280516 [GRMZM2G038309] and LOC100191239 [GRMZM2G020915]

8. rxn07315
   4alpha-Methylfecosterol → 24-Methylene lophenol  (cytoplasm)
   Genes: LOC100191764 [GRMZM2G053554]

9. S-adenosyl-L-methionine:24-methylenelophenol C-methyltransferase
   S-Adenosyl-L-methionine + 24-Methylene lophenol ⇌ S-Adenosyl-L-homocysteine + 24-Ethylidene lophenol  (cytoplasm)
   Genes: LOC542400 [GRMZM2G024104] or GRMZM2G386046 or LOC542520 [GRMZM2G050514]

10. S-Adenosyl-L-methionine:zymosterol C-methyltransferase
   S-Adenosyl-L-methionine + Zymosterol ⇌ S-Adenosyl-L-homocysteine + Fecosterol  (cytoplasm)
   Genes: LOC100193894 [GRMZM2G397055] or LOC100193894 [GRMZM2G397055] or LOC100193894 [GRMZM2G397055] or GRMZM2G379044

11. 4,4-dimethyl-5a-cholesta-8,24-dien-3b-ol:NADP+ D14-oxidoreductase
   NADP+ + 14-Demethyllanosterol ⇌ NADPH + H+ + 4,4-Dimethyl-5alpha-cholesta-8,14,24-trien-3beta-ol  (cytoplasm)
   Genes: AC234163.1_FG004 [AC234163_DOT_1_FG004]

12. (S)-2,3-Epoxysqualene mutase (cyclizing, cycloartenol-forming)
   (S)-2,3-Epoxysqualene → Cycloartenol  (cytoplasm)
   Genes: LOC100279290 [GRMZM2G177077]

13. rxn07312
   S-Adenosyl-L-methionine + Cycloartenol → S-Adenosyl-L-homocysteine + 24-Methylenecycloartanol  (cytoplasm)
   Genes: lox9 [GRMZM2G017616] and AC234203.1_FG012 [AC234203_DOT_1_FG012] and lox10 [GRMZM2G015419] and lox12 [GRMZM2G106748] and NP_001105515

14. rxn07313
   24-Methylenecycloartanol ⇌ Cycloeucalenol  (cytoplasm)
   Genes: LOC100272357 [GRMZM2G152981] and LOC100282392 [GRMZM2G024303] and LOC100274499 [GRMZM2G135526] and LOC100273217 [GRMZM2G154007]

15. Cycloeucalenol lyase (cyclopropane-decyclizing)
   Cycloeucalenol ⇌ Obtusifoliol  (cytoplasm)
   Genes: LOC541913 [GRMZM2G071021]

16. cholesterol:NADP+ Delta24-oxidoreductase
   NADPH + H+ + Desmosterol → NADP+ + Cholesterol  (cytoplasm)

17. 5alpha-Cholest-7-en-3beta-ol delta7-delta8-isomerase
   5alpha-Cholest-7-en-3beta-ol ⇌ 5alpha-Cholest-8-en-3beta-ol  (cytoplasm)
   Genes: LOC100282500 [GRMZM2G097841]

18. delta8,24-Cholestadien-3beta-ol delta7-delta8-isomerase
   Zymosterol → 5alpha-Cholesta-7,24-dien-3beta-ol  (cytoplasm)
   Genes: LOC103629163 [GRMZM2G119583]

19. lanosterol D24-reductase
   NADP+ + 5alpha-Cholest-7-en-3beta-ol ⇌ NADPH + H+ + 5alpha-Cholesta-7,24-dien-3beta-ol  (cytoplasm)
   Genes: LOC100282500 [GRMZM2G097841]

20. 5alpha-cholest-7-en-3beta-ol, NADPH:oxygen 5-oxidoreductase
   NADPH + Oxygen + H+ + 5alpha-Cholest-7-en-3beta-ol ⇌ 2 H2O + NADP+ + Cholesta-5,7-dien-3beta-ol  (cytoplasm)
   Genes: LOC100272783 [GRMZM2G093278]

21. Cholesterol:NAD+ delta7-oxidoreductase
   NADH + H+ + Cholesta-5,7-dien-3beta-ol → NAD+ + Cholesterol  (cytoplasm)
   Genes: GRMZM2G428518 or LOC100383593 [GRMZM2G163129]

22. Cholesterol:NADP+ delta7-oxidoreductase
   NADPH + H+ + Cholesta-5,7-dien-3beta-ol → NADP+ + Cholesterol  (cytoplasm)
   Genes: LOC542365 [GRMZM2G089713] or LOC542365 [GRMZM2G089713] or LOC542091 [GRMZM2G318780]

23. rxn07317
   delta7-Avenasterol → 5-Dehydroavenasterol  (cytoplasm)
   Genes: (IVR1 [GRMZM2G394450] and IVR1 [GRMZM2G394450]) or LOC541678 [GRMZM2G123633] or LOC541678 [GRMZM2G123633]

24. rxn07318
   5-Dehydroavenasterol → Isofucosterol  (cytoplasm)
   Genes: LOC100272982 [GRMZM2G013726]

25. rxn07319
   NADPH + H+ + Isofucosterol → NADP+ + Sitosterol  (cytoplasm)
   Genes: LOC542712 [GRMZM2G062396]

26. rxn07320
   Sitosterol → Stigmasterol  (cytoplasm)
   Genes: LOC100273441 [GRMZM2G148709] and LOC100273441 [GRMZM2G148709]

27. rxn07322
   Episterol → 5-Dehydroepisterol  (cytoplasm)
   Genes: LOC100281485 [GRMZM2G083836] or LOC100281485 [GRMZM2G083836] or LOC100281485 [GRMZM2G083836]

28. rxn07323
   5-Dehydroepisterol → 24-Methylenecholesterol  (cytoplasm)
   Genes: LOC103644288 [GRMZM2G156565] and LOC100192902 [GRMZM2G002851] and LOC103644288 [GRMZM2G156565]

29. rxn07324
   NADPH + H+ + 24-Methylenecholesterol → NADP+ + Campesterol  (cytoplasm)
   Genes: LOC100285944 [GRMZM2G032049]

30. rxn03007
   NADPH + H+ + Zymosterol → NADP+ + 5alpha-Cholest-8-en-3beta-ol  (cytoplasm)
   Genes: LOC103643028 [GRMZM2G041797] or AC233883.1_FG003 [AC233883_DOT_1_FG003]

31. rxn11681
   NADPH + H+ + 14-Demethyllanosterol → NADP+ + 4,4-Dimethyl-5alpha-cholesta-8-en-3beta-ol  (cytoplasm)
   Genes: LOC100279212 [GRMZM2G017671] or LOC100284312 [GRMZM2G158228]

32. rxn11682
   NADPH + H+ + 7-Dehydrodesmosterol → NADP+ + Cholesta-5,7-dien-3beta-ol  (cytoplasm)
   Genes: LOC100280512 [GRMZM2G700926] or LOC100280209 [GRMZM2G078756] or LOC100194117 [GRMZM2G101463]

33. rxn11683
   2 NADPH + 3 Oxygen + 2 14-Demethyllanosterol → 2 H2O + 2 NADP+ + 4 H+ + 2 4alpha-Methylzymosterol-4-carboxylate  (cytoplasm)
   Genes: LOC100283555 [GRMZM2G107089]

Subsystem: Steroid biosynthesis